Pathway figure: Peptidyl-prolyl isomerase Pin1 in neuronal signaling in epilepsy
Paper: The role of peptidyl-prolyl isomerase Pin1 in neuronal signaling in epilepsy. Yuwen Chen, et al. Front Mol Neurosci. 2022;15:1006419. PMC9592815, F2
Possible Homo sapiens genes, matched automatically to the figure's text: AKT1, AKT2, AKT3, PIK3CA, PIK3CB, PIK3CD, PIK3CG, PIK3R3, PIK3R4, PIK3R5, PIK3R6, PIK3R1, PIK3R2, PRKAR1A, PRKAR1B, PRKAR2A, PRKAR2B, PRKACA, PRKACB, PRKACG, PRRT2, PRKCA, PRKCB, PRKCD, PRKCE, PRKCG, PRKCH, PRKCI, PRKCQ, PRKCZ, PRKD3, PIN1, PDZD2, GRIN1, GRIN2A, GRIN2B, GRIN2C, GRIN2D, GRIN3A, GRIN3B, NOTCH1, CAMK2G

Caption: Pin1 may regulate Notch1 signaling and PI3K/Akt signaling pathways in epilepsy. Pin1 has an interaction with Notch1 pathways, and the function may associated with CaMKII. AMPAR and NMDAR can both be mediated by PI3K/Akt pathway, whose activation will be regulated by PKA, PKC, and Pin1. The relationship between Pin1 and PKA, PKC and CaMKII deserved further research.
